# Chrm3
Organism: Mus musculus
Protein name: Muscarinic acetylcholine receptor M3

Receptors in cell-cell communication lists:
1. Arf1 (ADP-ribosylation factor 1): listed by Baccin 2020, OmniPath ligrecextra; most lists have ligand and receptor the other way round; membrane ligand; curators' verdict: not expressed; PMID 12799371